Amyotrophic lateral sclerosis (ALS)
Signed signalling graph, receptors to effectors. Organism: Homo sapiens.
Genes (46): ALS2, APAF1, BAD, BAX, BCL2, BCL2L1, CASP3, CASP9, CAT, CYCS, DAXX, DERL1, GPX1, GRIA1, GRIA2, GRIN1, GRIN2A, GRIN2B, GRIN2C, GRIN2D, MAP2K3, MAP2K6, MAP3K5, MAPK11, MAPK12, MAPK13, MAPK14, NEFH, NEFL, NEFM, NOS1, PPP3CA, PPP3CB, PPP3CC, PPP3R1, PPP3R2, PRPH, RAB5A, RAC1, SLC1A2, SOD1, TNF, TNFRSF1A, TNFRSF1B, TOMM40, TOMM40L

- SOD1 activates (+) PPP3CA; superoxide
- SOD1 inhibits (-) BCL2; TOMM40; DERL1
- DERL1 activates (+) Protein transport
- TOMM40 (any of TOMM40, TOMM40L) activates (+) Porin
- BCL2 activates (+) CYCS
- superoxide inhibits (-) SLC1A2; PPP3CA
- SLC1A2 activates (+) Symport
- TNF activates (+) TNFRSF1A
- TNFRSF1A (any of TNFRSF1A, TNFRSF1B) activates (+) DAXX
- DAXX activates (+) MAP3K5
- MAP3K5 activates (+) MAP2K3; MAP2K6
- MAP2K6 activates (+) MAPK14
- MAP2K3 activates (+) MAPK14
- MAPK14 (any of MAPK14, MAPK11, MAPK13, MAPK12) activates (+) NEFL PRPH; NEFM PRPH; NEFH PRPH
- BAX activates (+) CYCS
- BAD activates (+) CYCS
- BCL2L1 activates (+) CYCS
- CYCS activates (+) CASP9
- APAF1 activates (+) CASP9
- CASP9 activates (+) CASP3
- CASP3 activates (+) Apoptosis
- SOD1 activates (+) hydroxyl
- hydroxyl inhibits (-) NEFL PRPH; NEFM PRPH; NEFH PRPH
- NEFH PRPH activates (+) Cell adhesion
- NEFM PRPH activates (+) Cell adhesion
- GPX1 activates (+) water
- CAT activates (+) water
- copper atom activates (+) SOD1
- ALS2 RAC1 activates (+) RAB5A
- RAB5A activates (+) Protein transport
- L-glutamic acid activates (+) GRIA1
- GRIA1 (any of GRIA1, GRIA2, GRIN1, GRIN2A, GRIN2B, GRIN2C, GRIN2D) activates (+) NOS1
- NOS1 activates (+) nitric oxide
- nitric oxide activates (+) SOD1
- SOD1 activates (+) hydrogen peroxide
- hydrogen peroxide activates (+) SOD1
- SOD1 inhibits (-) NEFL PRPH
- NEFL PRPH activates (+) Cell adhesion